RCAN1 mediated regulation of cell proliferation and apoptosis: Schematic shows that GC-dependent GR activation and subsequent MAP kinase-dependent phosphorylation enables GR binding to GRE sequences on target genes
Glucocorticoid evoked upregulation of RCAN1-1 in human leukemic CEM cells susceptible to apoptosis. Yasuko Hirakawa, et al. J Mol Signal. 2009;4:6-6. PMC2745384, F6

RCAN1 mediated regulation of cell proliferation and apoptosis: Schematic shows that GC-dependent GR activation and subsequent MAP kinase-dependent phosphorylation enables GR binding to GRE sequences on target genes. GR alters expression profiles of T-lymphoid cells resulting in a net increase in pro-apoptotic gene expression. One of the gene that GR induces is RCAN1-1. Increases in [Ca2+]i levels triggers the calcium signaling pathway, culminating in the activation of calcineurin phosphatase (PP3C), which dephosphorylates and activates NFAT, causing its nuclear translocation. NFAT induces transcription of pro-survival genes, and RCAN1-4, which serves as a negative feed-back regulatory loop, because it can directly bind to and inactivate calcineurin phosphatase. GR-dependent induction of RCAN1-1 also causes inhibition of calcineurin, and subsequent down-regulation of pro-survival genes, thus facilitating GR-dependent apoptosis of T lymphoid cells.

Possible Homo sapiens genes, matched automatically to the figure's text: GC, RCAN3, RCAN2, RCAN1
